Candidate Homo sapiens genes, from OCR of the figure and alias matching: EBI3, STAT1, IFNG, GZMB

Caption: Working model diagram. Cisplatin can induce senescenc of NPC cells, thereby recruiting NK cells and inhibiting their function and the tumor cell killing mediated by them, thereby promoting the progression of NPC cells. Mechanistically, cisplatin-induced senescence of NPC cells upregulates EBI3 expression through the mtDNA-cGAS-STING signaling pathway, thereby promoting IL-35 secretion to activate the STAT1-NKG2A signaling axis and ultimately inhibiting NK cell-mediated anti-tumor immunity. Therefore, targeting EBI3 is expected to improve the efficiency of cisplatin for NPC and provide a new approach for the treatment of NPC (Created in https://BioRender.com)
Paper: Chemotherapy-induced senescent nasopharyngeal carcinoma cells suppress NK cell-mediated antitumor immunity by upregulating EBI3 via mtDNA-cGAS-STING pathway. Lin Liang, et al. Cell Commun Signal. 2026;24(NA). PMC13151093, F7
Pathway figure: Working model diagram
